Hydromorphone Action Pathway (SMP0000410, PW000416)

Organism: Homo sapiens
Category: Metabolite Pathway / Drug Action

Summary
Hydromorphone (also known as dihydromorphinone or Dilaudid) is analgesic that can bind to mu-type opioid receptor to activate associated G-protein in the sensory neurons of central nervous system (CNS), which will reduce the level of intracellular cAMP by inhibiting adenylate cyclase. The binding of hydromorphone will eventually lead to reduced pain because of decreased nerve conduction and release of neurotransmitter. Hyperpolarization of neuron is caused by inactivation of calcium channels and activation of potassium channels via facilitated by G-protein.

Reactions and transport
1. Transport: Potassium [Cytoplasm] => Potassium [Extracellular Space]; transporter: Nicotinic Acetylcholine Receptor (CHRNB2, CHRNA4), Voltage Gated Potassium Channel (KCND2, KCNIP2)
2. Transport: Sodium [Extracellular Space] => Sodium [Cytoplasm]; transporter: Sodium channel (SCN10A, SCN1B), Nicotinic Acetylcholine Receptor (CHRNB2, CHRNA4)
3. Transport: Calcium [Extracellular Space] => Calcium [Cytoplasm]; transporter: L type Calcium channel (CACNA2D2, CACNB1, CACNA1A), Nicotinic Acetylcholine Receptor (CHRNB2, CHRNA4), Glutamate receptor ionotropic (GRIN3A, GRIN2A, GRIN1)
4. Transport: Norepinephrine => Norepinephrine [Extracellular Space]
5. Transport: Sodium [Extracellular Space] + Norepinephrine [Extracellular Space] => Norepinephrine + Sodium; transporter: Sodium-dependent noradrenaline transporter (SLC6A2)
6. Transport: Serotonin => Serotonin [Extracellular Space]
7. Transport: Sodium [Extracellular Space] + Serotonin [Extracellular Space] => Serotonin + Sodium; transporter: Sodium-dependent serotonin transporter (SLC6A4)
8. Transport: Sodium [Extracellular Space] + Dopamine [Extracellular Space] => Dopamine + Sodium; transporter: Sodium-dependent dopamine transporter (SLC6A3)
9. Transport: Dopamine => Dopamine [Extracellular Space]
10. Adenosine triphosphate [Neuron, Cytoplasm] + Water [Neuron, Cytoplasm] + 3 Sodium [Neuron, Cytoplasm] + 2 Potassium [Neuron, Extracellular Space] => Adenosine diphosphate [Neuron, Cytoplasm] + Phosphate [Neuron, Cytoplasm] + 3 Sodium [Neuron, Extracellular Space] + 2 Potassium [Neuron, Cytoplasm]; enzyme: Sodium/potassium ATPase (ATP1A3, ATP1A2, FXYD2, ATP1B3, ATP1A4, ATP1B2, ATP1B1, ATP1A1) in Cell Membrane; EC 3.6.3.9
11. Pro-opiomelanocortin (POMC) => Beta-endorphin (POMC); enzyme: Neuroendocrine convertase 2 (PCSK2); EC 3.4.21.94
12. Transport: Beta-endorphin (POMC) => Beta-endorphin (POMC) [Extracellular Space]

Regulation
Activation (+): Norepinephrine activation of Alpha-1A adrenergic receptor; Alpha-1A adrenergic receptor (ADRA1A) [Cell Membrane]; Norepinephrine [Extracellular Space]
Activation (+): Dopamine activation of dopamine receptor; Dopamine [Extracellular Space]; D(1A) dopamine receptor (DRD1) [Cell Membrane]
Activation (+): Hydromorphone inhibition of Mu-type opioid receptor; Hydromorphone; Mu-type opioid receptor (OPRM1) [Cell Membrane]
Activation (+): Beta-Endorphin activation of Mu-Type Receptor; Beta-endorphin (POMC) [Extracellular Space]; Mu-type opioid receptor (OPRM1) [Cell Membrane]
Activation (+): Serotonin activate of 5-hydroxytryptamine receptor 1A; 5-hydroxytryptamine receptor 1A (HTR1A) [Cell Membrane]; Serotonin [Extracellular Space]

Linked pathways
Hydromorphone inhibition of Mu-type opioid receptor; Beta-Endorphin activation of Mu-Type Receptor; Serotonin activate of 5-hydroxytryptamine receptor 1A; Norepinephrine activation of Alpha-1A adrenergic receptor; Dopamine activation of dopamine receptor

Proteins
Sodium/potassium-transporting ATPase subunit alpha-3 (ATP1A3, P13637); Alpha-1A adrenergic receptor (ADRA1A, P35348); Glutamate [NMDA] receptor subunit 3A (GRIN3A, Q8TCU5); Sodium channel subunit beta-1 (SCN1B, Q07699); ATPase, (Na+)/K+ transporting, beta 4 polypeptide (B7ZKV8); Beta-endorphin (POMC, P01203); Sodium channel protein type 10 subunit alpha (SCN10A, Q9Y5Y9); Sodium/potassium-transporting ATPase subunit gamma (FXYD2, P54710); Sodium/potassium-transporting ATPase subunit beta-3 (ATP1B3, P54709); Sodium-dependent noradrenaline transporter (SLC6A2, P23975); Neuroendocrine convertase 2 (PCSK2, P16519); Neuronal acetylcholine receptor subunit alpha-4 (CHRNA4, P43681); Pro-opiomelanocortin (POMC, P01189); D(1A) dopamine receptor (DRD1, P21728); Neuronal acetylcholine receptor subunit beta-2 (CHRNB2, P17787); Sodium-dependent serotonin transporter (SLC6A4, P31645); Sodium/potassium-transporting ATPase subunit beta-1 (ATP1B1, P05026); Sodium/potassium-transporting ATPase subunit beta-2 (ATP1B2, P14415); Sodium/potassium-transporting ATPase subunit alpha-4 (ATP1A4, Q13733); Sodium/potassium-transporting ATPase subunit alpha-1 (ATP1A1, P05023); Voltage-dependent calcium channel subunit alpha-2/delta-2 (CACNA2D2, Q9NY47); Sodium-dependent dopamine transporter (SLC6A3, Q01959); Voltage-dependent P/Q-type calcium channel subunit alpha-1A (CACNA1A, O00555); Mu-type opioid receptor (OPRM1, P35372); Glutamate [NMDA] receptor subunit zeta-1 (GRIN1, Q05586); 5-hydroxytryptamine receptor 1A (HTR1A, P08908); Voltage-dependent L-type calcium channel subunit beta-1 (CACNB1, Q02641); Kv channel-interacting protein 2 (KCNIP2, Q9NS61); Glutamate [NMDA] receptor subunit epsilon-1 (GRIN2A, Q12879); Potassium voltage-gated channel subfamily D member 2 (KCND2, Q9NZV8); Sodium/potassium-transporting ATPase subunit alpha-2 (ATP1A2, P50993)

Metabolites
Adenosine diphosphate; Adenosine triphosphate; Calcium; Dopamine; Hydromorphone; Norepinephrine; Phosphate; Potassium; Serotonin; Sodium; Water

References
PMID 11305075, PMID 7905839, PMID 7957926, PMID 7891175, PMID 11176968, PMID 10049321, PMID 8898206, PMID 1385409, PMID 1309651, PMID 7916667, PMID 9880589, PMID 10766861, PMID 10762351, PMID 9839820, PMID 16641997, PMID 21248752, PMID 7851891